ModelSEED biochemistry: compounds

20beta-dihydrocortisol (cpd37970): formula C21H32O5, charge 0; SMILES C[C@]12CCC(=O)C=C1CC[C@@H]1[C@@H]2[C@@H](O)C[C@@]2(C)[C@H]1CC[C@]2(O)[C@H](O)CO; InChIKey AWWCEQOCFFQUKS-LCGKLAOVSA-N; synonyms (11beta,20R)-11,17,20,21-tetrahydroxypregn-4-en-3-one; (20R)-dihydrocortisol; 11beta,17,20R,21-tetrahydroxypregn-4-en-3-one; 11beta,17alpha,20beta,21-tetrahydroxy-4-pregnen-3-one; 20-beta-dihydrocortisol; 20beta-hydroxycortisol; 4-pregnene-11beta,17alpha,20beta,21-tetrol-3-one; Delta(4)-pregnene-11beta,17alpha,20beta,21-tetraol-3-one; ChEBI 139311; reaction: NADPH + H+ + Cortisol <=> NADP + 20beta-dihydrocortisol (rxn56880)
coelenterazine-2-hydroperoxide (cpd37971): formula C26H21N3O5, charge 0; SMILES O=C1N2C=C(c3ccc(O)cc3)N=C(Cc3ccccc3)C2=NC1(Cc1ccc(O)cc1)OO; InChIKey HOSWCJDTHOAORT-UHFFFAOYSA-N; synonyms 2-hydroperoxycoelenterazine; 8-benzyl-2-hydroperoxy-6-(4-hydroxyphenyl)-2-[(4-hydroxyphenyl)methyl]imidazo[1,2-a]pyrazin-3(2H)-one; ChEBI 139323
coelenterazine dioxetanone (cpd37972): formula C26H21N3O5, charge 0; SMILES O=C1OOC1(Cc1ccc(O)cc1)Nc1ncc(-c2ccc(O)cc2)nc1Cc1ccccc1; InChIKey NLLFPPYBCPDOHN-UHFFFAOYSA-N; synonyms 4-{[3-benzyl-5-(4-hydroxyphenyl)pyrazin-2-yl]amino}-4-[(4-hydroxyphenyl)methyl]-1,2-dioxetan-3-one; ChEBI 139324
all-trans-4-hydroxyretinal (cpd37973): formula C20H28O2, charge 0; SMILES CC1=C(/C=C/C(C)=C/C=C/C(C)=C/C=O)C(C)(C)CCC1O; InChIKey CYVVUYORRQQAQE-RMWYGNQTSA-N; synonyms (2E,4E,6E,8E)-9-(3-hydroxy-2,6,6-trimethylcyclohex-1-en-1-yl)-3,7-dimethylnona-2,4,6,8-tetraenal; 4-hydroxyretinal; ChEBI 139346; reaction: NAD + all-trans-4-hydroxyretinol <=> NADH + H+ + all-trans-4-hydroxyretinal (rxn53993)
all-trans-4-oxoretinal (cpd37974): formula C20H26O2, charge 0; SMILES CC1=C(/C=C/C(C)=C/C=C/C(C)=C/C=O)C(C)(C)CCC1=O; InChIKey PLILDISEFZJECC-RMWYGNQTSA-N; synonyms (2E,4E,6E,8E)-3,7-dimethyl-9-(2,6,6-trimethyl-3-oxocyclohex-1-en-1-yl)nona-2,4,6,8-tetraenal; 4-Oxoretinaldehyde; 4-ketoretinal; 4-oxoretinal; all-trans-4-ketoretinal; all-trans-4-oxo-retinal; ChEBI 139347; reaction: NAD + 4-Oxoretinol <=> NADH + H+ + all-trans-4-oxoretinal (rxn54903)
beta-pinacene (cpd37976): formula C20H32, charge 0; SMILES C/C1=C/C=C(/C(C)C)CC/C(C)=C/CC/C(C)=C/CC1; InChIKey UJUWZMUCEGGBOH-FAZZLAFVSA-N; synonyms (1Z,3E,7E,11E)-4-isopropyl-1,7,11-trimethylcyclotetradeca-1,3,7,11-tetraene; 1(14)E,2Z,6E,10E-14-isopropyl-3,7,11-trimethylcyclotetradeca-1(14),3,7,11-tetraene; MetaCyc CPD-21657; ChEBI 139494; reaction: Geranylgeranyl diphosphate => PPi + beta-pinacene (rxn54422)
N(4)-{beta-D-GlcNAc-(1->2)-alpha-D-Man-(1->3)-[beta-D-GlcNAc-(1->4)]-[beta-D-GlcNAc-(1->2)-alpha-D-Man-(1->6)]-beta-D-Man-(1->4)-beta-D-GlcNAc-(1->4)-beta-D-GlcNAc}-L-Asp residue (cpd37977): formula C62H102N7O42R2, charge 1; SMILES *[NH2+][C@@H](CC(=O)N[C@@H]1O[C@H](CO)[C@@H](O[C@@H]2O[C@H](CO)[C@@H](O[C@@H]3O[C@H](CO[C@H]4O[C@H](CO)[C@@H](O)[C@H](O)[C@@H]4O[C@@H]4O[C@H](CO)[C@@H](O)[C@H](O)[C@H]4NC(C)=O)[C@@H](O[C@@H]4O[C@H](CO)[C@@H](O)[C@H](O)[C@H]4NC(C)=O)[C@H](O[C@H]4O[C@H](CO)[C@@H](O)[C@H](O)[C@@H]4O[C@@H]4O[C@H](CO)[C@@H](O)[C@H](O)[C@H]4NC(C)=O)[C@@H]3O)[C@H](O)[C@H]2NC(C)=O)[C@H](O)[C@H]1NC(C)=O)C(*)=O; ChEBI 139504
a beta-D-galactosyl-(1->3)-N-acetyl-alpha-D-glucosaminyl derivative (cpd37978): formula C14H24NO11R, charge 0; SMILES *O[C@H]1O[C@H](CO)[C@@H](O)[C@H](O[C@@H]2O[C@H](CO)[C@H](O)[C@H](O)[C@H]2O)[C@H]1NC(C)=O; synonyms beta-D-Gal-(1->3)-alpha-D-GlcNAc-OR; ChEBI 139508; reaction: UDP-D-galactopyranose + an N-acetyl-alpha-D-glucosaminyl derivative <=> UDP + H+ + a beta-D-galactosyl-(1->3)-N-acetyl-alpha-D-glucosaminyl derivative (rxn54020)
an alpha-Neu5Ac-(2->3)-beta-D-Gal-(1->4)-[alpha-L-Fuc-(1->3)]-beta-D-GlcNAc derivative (cpd37979): formula C31H50N2O23R, charge -1; SMILES *O[C@@H]1O[C@H](CO)[C@@H](O[C@@H]2O[C@H](CO)[C@H](O)[C@H](O[C@]3(C(=O)[O-])C[C@H](O)[C@@H](NC(C)=O)[C@H]([C@H](O)[C@H](O)CO)O3)[C@H]2O)[C@H](O[C@@H]2O[C@@H](C)[C@@H](O)[C@@H](O)[C@@H]2O)[C@H]1NC(C)=O; synonyms alpha-Neu5Ac-(2->3)-beta-D-Gal-(1->4)-[alpha-L-Fuc-(1->3)]-beta-D-GlcNAc-OR(1-); ChEBI 139509; reaction: alpha-N-Acetylneuraminyl-2,3-beta-D-galactosyl-1,4-N-acetyl-D- glucosaminyl-glycoprotein + GDP-beta-L-fucose <=> GDP + H+ + an alpha-Neu5Ac-(2->3)-beta-D-Gal-(1->4)-[alpha-L-Fuc-(1->3)]-beta-D-GlcNAc derivative (rxn54021)
(5R)-5,6-dihydro-5-(thymidin-7-yl)thymidine dimer residue (cpd37980): formula C20H24N4O14P2R2, charge -2; SMILES *O[C@H]1C[C@H]2O[C@@H]1COP(=O)([O-])O[C@H]1C[C@@H](O[C@@H]1COP(*)(=O)[O-])N1C[C@@](C)(Cc3cn2c(=O)[nH]c3=O)C(=O)NC1=O; synonyms 5-thyminyl-5,6-dihydrothymine; methylene-bridged thymine dimer; spore photoproduct; ChEBI 139518
thymidine dimer residue (cpd37981): formula C20H24N4O14P2R2, charge -2; SMILES *O[C@H]1C[C@H](n2cc(C)c(=O)[nH]c2=O)O[C@@H]1COP(=O)([O-])O[C@H]1C[C@H](n2cc(C)c(=O)[nH]c2=O)O[C@@H]1COP(*)(=O)[O-]; ChEBI 139519
O(3)-[N-acetyl-beta-D-glucosaminyl-(1->3)-[N-acetyl-beta-D-glucosaminyl-(1->6)]-N-acetyl-alpha-D-galactosaminyl]-L-threonine residue (cpd37983): formula C28H47N4O17R2, charge 1; SMILES *[NH2+][C@H](C(*)=O)[C@@H](C)O[C@H]1O[C@H](CO[C@@H]2O[C@H](CO)[C@@H](O)[C@H](O)[C@H]2NC(C)=O)[C@H](O)[C@H](O[C@@H]2O[C@H](CO)[C@@H](O)[C@H](O)[C@H]2NC(C)=O)[C@H]1NC(C)=O; synonyms O(3)-[beta-D-GlcNAc-(1->3)-[beta-D-GlcNAc-(1->6)]-alpha-D-GalNAc]-L-Thr residue; ChEBI 139580
O(3)-[N-acetyl-beta-D-glucosaminyl-(1->3)-[N-acetyl-beta-D-glucosaminyl-(1->6)]-N-acetyl-alpha-D-galactosaminyl]-L-serine residue (cpd37984): formula C27H45N4O17R2, charge 1; SMILES *[NH2+][C@@H](CO[C@H]1O[C@H](CO[C@@H]2O[C@H](CO)[C@@H](O)[C@H](O)[C@H]2NC(C)=O)[C@H](O)[C@H](O[C@@H]2O[C@H](CO)[C@@H](O)[C@H](O)[C@H]2NC(C)=O)[C@H]1NC(C)=O)C(*)=O; synonyms O(3)-[beta-D-GlcNAc-(1->3)-[beta-D-GlcNAc-(1->6)]-alpha-D-GalNAc]-L-Ser residue; ChEBI 139581
O(3)-[N-acetyl-alpha-neuraminyl-(2->3)-beta-D-galactosyl-(1->3)-N-acetyl-alpha-D-galactosaminyl]-L-serine residue (cpd37985): formula C28H45N3O20R2, charge 0; SMILES *[NH2+][C@@H](CO[C@H]1O[C@H](CO)[C@H](O)[C@H](O[C@@H]2O[C@H](CO)[C@H](O)[C@H](O[C@]3(C(=O)[O-])C[C@H](O)[C@@H](NC(C)=O)[C@H]([C@H](O)[C@H](O)CO)O3)[C@H]2O)[C@H]1NC(C)=O)C(*)=O; synonyms O(3)-[alpha-Neu5Ac-(2->3)-beta-D-Gal-(1->3)-alpha-D-GalNAc]-L-Ser(1-) residue; ChEBI 139597
O(3)-[N-acetyl-alpha-neuraminyl-(2->3)-beta-D-galactosyl-(1->3)-N-acetyl-alpha-D-galactosaminyl]-L-threonine residue (cpd37986): formula C29H47N3O20R2, charge 0; SMILES *[NH2+][C@H](C(*)=O)[C@@H](C)O[C@H]1O[C@H](CO)[C@H](O)[C@H](O[C@@H]2O[C@H](CO)[C@H](O)[C@H](O[C@]3(C(=O)[O-])C[C@H](O)[C@@H](NC(C)=O)[C@H]([C@H](O)[C@H](O)CO)O3)[C@H]2O)[C@H]1NC(C)=O; synonyms O(3)-[alpha-Neu5Ac-(2->3)-beta-D-Gal-(1->3)-alpha-D-GalNAc]-L-Thr(1-) residue; ChEBI 139598
O(3)-{beta-D-galactosyl-(1->3)-[N-acetyl-beta-D-glucosaminyl-(1->6)]-N-acetyl-alpha-D-galactosaminyl}-L-serine residue (cpd37987): formula C25H42N3O17R2, charge 1; SMILES *[NH2+][C@@H](CO[C@H]1O[C@H](CO[C@@H]2O[C@H](CO)[C@@H](O)[C@H](O)[C@H]2NC(C)=O)[C@H](O)[C@H](O[C@@H]2O[C@H](CO)[C@H](O)[C@H](O)[C@H]2O)[C@H]1NC(C)=O)C(*)=O; synonyms O(3)-{beta-D-Gal-(1->3)-[beta-D-GlcNAc-(1->6)]-alpha-D-GalNAc}-L-Ser residue; ChEBI 139605
O(3)-{beta-D-galactosyl-(1->3)-[N-acetyl-beta-D-glucosaminyl-(1->6)]-N-acetyl-alpha-D-galactosaminyl}-L-threonine residue (cpd37988): formula C26H44N3O17R2, charge 1; SMILES *[NH2+][C@H](C(*)=O)[C@@H](C)O[C@H]1O[C@H](CO[C@@H]2O[C@H](CO)[C@@H](O)[C@H](O)[C@H]2NC(C)=O)[C@H](O)[C@H](O[C@@H]2O[C@H](CO)[C@H](O)[C@H](O)[C@H]2O)[C@H]1NC(C)=O; synonyms O(3)-{beta-D-Gal-(1->3)-[beta-D-GlcNAc-(1->6)]-alpha-D-GalNAc}-L-Thr residue; ChEBI 139607
O(3)-{beta-D-GlcNAc-(1->3)-beta-D-Gal-(1->3)-[beta-D-GlcNAc-(1->6)]-alpha-D-GalNAc}-L-serine residue (cpd37989): formula C33H55N4O22R2, charge 1; SMILES *[NH2+][C@@H](CO[C@H]1O[C@H](CO[C@@H]2O[C@H](CO)[C@@H](O)[C@H](O)[C@H]2NC(C)=O)[C@H](O)[C@H](O[C@@H]2O[C@H](CO)[C@H](O[C@@H]3O[C@H](CO)[C@@H](O)[C@H](O)[C@H]3NC(C)=O)[C@H](O)[C@H]2O)[C@H]1NC(C)=O)C(*)=O; ChEBI 139611
O(3)-{N-acetyl-beta-D-glucosaminyl-(1->3)-beta-D-galactosyl-(1->3)-[N-acetyl-beta-D-glucosaminyl-(1->6)]-N-acetyl-alpha-D-galactosaminyl}-L-threonine residue (cpd37990): formula C34H57N4O22R2, charge 1; SMILES *[NH2+][C@H](C(*)=O)[C@@H](C)O[C@H]1O[C@H](CO[C@@H]2O[C@H](CO)[C@@H](O)[C@H](O)[C@H]2NC(C)=O)[C@H](O)[C@H](O[C@@H]2O[C@H](CO)[C@H](O[C@@H]3O[C@H](CO)[C@@H](O)[C@H](O)[C@H]3NC(C)=O)[C@H](O)[C@H]2O)[C@H]1NC(C)=O; synonyms O(3)-{beta-D-GlcNAc-(1->3)-beta-D-Gal-(1->3)-[beta-D-GlcNAc-(1->6)]-alpha-D-GalNAc}-L-Thr residue; ChEBI 139612
asc-C9-CoA (cpd37991): formula C36H58N7O21P3S, charge -4; SMILES C[C@H](CCCCCCC(=O)SCCNC(=O)CCNC(=O)[C@H](O)C(C)(C)COP(=O)([O-])OP(=O)([O-])OC[C@H]1O[C@@H](n2cnc3c(N)ncnc32)[C@H](O)[C@@H]1OP(=O)([O-])[O-])O[C@@H]1O[C@@H](C)[C@H](O)C[C@H]1O; InChIKey RZJQHWLIHIAVBC-OUSLZRTPSA-J; ChEBI 139617; reaction: O2 + asc-C9-CoA => H2O2 + asc-DeltaC9-CoA (rxn56051)
asc-C7-CoA (cpd37992): formula C34H54N7O21P3S, charge -4; SMILES C[C@H](CCCCC(=O)SCCNC(=O)CCNC(=O)[C@H](O)C(C)(C)COP(=O)([O-])OP(=O)([O-])OC[C@H]1O[C@@H](n2cnc3c(N)ncnc32)[C@H](O)[C@@H]1OP(=O)([O-])[O-])O[C@@H]1O[C@@H](C)[C@H](O)C[C@H]1O; InChIKey JHLVPKOFYBDMGA-UCLBOIGHSA-J; ChEBI 139646; reaction: O2 + asc-C7-CoA => H2O2 + asc-DeltaC7-CoA (rxn56049)
asc-DeltaC13-CoA (cpd37993): formula C40H64N7O21P3S, charge -4; SMILES C[C@H](CCCCCCCC/C=C/C(=O)SCCNC(=O)CCNC(=O)[C@H](O)C(C)(C)COP(=O)([O-])OP(=O)([O-])OC[C@H]1O[C@@H](n2cnc3c(N)ncnc32)[C@H](O)[C@@H]1OP(=O)([O-])[O-])O[C@@H]1O[C@@H](C)[C@H](O)C[C@H]1O; InChIKey IJFOVOXYTMJNNT-OMZVDAQLSA-J; synonyms ascr#21-coenzyme A(4-); ChEBI 139652; reaction: O2 + asc-C13-CoA => H2O2 + asc-DeltaC13-CoA (rxn56052)
asc-C13-CoA (cpd37994): formula C40H66N7O21P3S, charge -4; SMILES C[C@H](CCCCCCCCCCC(=O)SCCNC(=O)CCNC(=O)[C@H](O)C(C)(C)COP(=O)([O-])OP(=O)([O-])OC[C@H]1O[C@@H](n2cnc3c(N)ncnc32)[C@H](O)[C@@H]1OP(=O)([O-])[O-])O[C@@H]1O[C@@H](C)[C@H](O)C[C@H]1O; InChIKey NGYZNCDTCQYDGF-GVCRIRRXSA-J; ChEBI 139655; reaction: O2 + asc-C13-CoA => H2O2 + asc-DeltaC13-CoA (rxn56052)
asc-DeltaC9-CoA (cpd37995): formula C36H56N7O21P3S, charge -4; SMILES C[C@H](CCCC/C=C/C(=O)SCCNC(=O)CCNC(=O)[C@H](O)C(C)(C)COP(=O)([O-])OP(=O)([O-])OC[C@H]1O[C@@H](n2cnc3c(N)ncnc32)[C@H](O)[C@@H]1OP(=O)([O-])[O-])O[C@@H]1O[C@@H](C)[C@H](O)C[C@H]1O; InChIKey LJNHJSMQBSSAJU-RSGXBDOCSA-J; ChEBI 139706; reaction: O2 + asc-C9-CoA => H2O2 + asc-DeltaC9-CoA (rxn56051)
asc-DeltaC7-CoA (cpd37996): formula C34H52N7O21P3S, charge -4; SMILES C[C@H](CC/C=C/C(=O)SCCNC(=O)CCNC(=O)[C@H](O)C(C)(C)COP(=O)([O-])OP(=O)([O-])OC[C@H]1O[C@@H](n2cnc3c(N)ncnc32)[C@H](O)[C@@H]1OP(=O)([O-])[O-])O[C@@H]1O[C@@H](C)[C@H](O)C[C@H]1O; InChIKey SESCPHWMUINXHL-JHOQZYNTSA-J; ChEBI 139712; reaction: O2 + asc-C7-CoA => H2O2 + asc-DeltaC7-CoA (rxn56049)
asc-omegaC7-CoA (cpd37997): formula C34H54N7O21P3S, charge -4; SMILES C[C@@H]1O[C@@H](OCCCCCCC(=O)SCCNC(=O)CCNC(=O)[C@H](O)C(C)(C)COP(=O)([O-])OP(=O)([O-])OC[C@H]2O[C@@H](n3cnc4c(N)ncnc43)[C@H](O)[C@@H]2OP(=O)([O-])[O-])[C@H](O)C[C@H]1O; InChIKey OVQXUWRJYQBXHL-DOBPLDRNSA-J; synonyms 7-[(3,6-dideoxy-alpha-L-arabino-hexopyranosyl)oxy]heptanoyl-CoA(4-); 7-[(3,6-dideoxy-alpha-L-arabino-hexopyranosyl)oxy]heptanoyl-coenzyme A(4-); oscr#1-coenzyme A(4-); ChEBI 139994; reaction: O2 + asc-omegaC7-CoA => H2O2 + asc-omegaDeltaC7-CoA (rxn56050)
asc-omegaDeltaC7-CoA (cpd37998): formula C34H52N7O21P3S, charge -4; SMILES C[C@@H]1O[C@@H](OCCCC/C=C/C(=O)SCCNC(=O)CCNC(=O)[C@H](O)C(C)(C)COP(=O)([O-])OP(=O)([O-])OC[C@H]2O[C@@H](n3cnc4c(N)ncnc43)[C@H](O)[C@@H]2OP(=O)([O-])[O-])[C@H](O)C[C@H]1O; InChIKey ZQRUHCIHYLDUGE-YAOUEKBHSA-J; synonyms (2E)-7-[(3,6-dideoxy-alpha-L-arabino-hexopyranosyl)oxy]hept-2-enoyl-CoA(4-); (2E)-7-[(3,6-dideoxy-alpha-L-arabino-hexopyranosyl)oxy]hept-2-enoyl-coenzyme A(4-); oscr#7-coenzyme A(4-); ChEBI 140057; reaction: O2 + asc-omegaC7-CoA => H2O2 + asc-omegaDeltaC7-CoA (rxn56050)